hprT regulon
Bacillus subtilis 168, SubtiWiki

hypoxanthine phosphoribosyltransferase

Regulator gene: hypoxanthine-guanine phosphoribosyltransferase
Locus: BSU_00680

Activated targets (3):
Operon tilS-hprT-ftsH
  - tilS (BSU_00670), tRNAIle-lysidine synthetase
  - hprT (BSU_00680), hypoxanthine phosphoribosyltransferase
  - ftsH (BSU_00690), ATP-dependent metalloprotease
